RHEA:69540: streptomycin + GTP = 6-O-guanylylstreptomycin + diphosphate

Left side:
- streptomycin [streptomycin(3+)]: CHEBI:58007; formula C21H42N7O12, charge 3; SMILES C[NH2+][C@@H]1[C@H](O[C@H]2[C@H](O[C@H]3[C@H](O)[C@@H](O)[C@H](NC(N)=[NH2+])[C@@H](O)[C@@H]3NC(N)=[NH2+])O[C@@H](C)[C@]2(O)C=O)O[C@@H](CO)[C@H](O)[C@H]1O
- GTP [GTP(4−)]: CHEBI:37565; formula C10H12N5O14P3, charge -4; SMILES Nc1nc2c(ncn2[C@@H]2O[C@H](COP(=O)([O-])OP(=O)([O-])OP(=O)([O-])[O-])[C@@H](O)[C@H]2O)c(=O)[nH]1
Right side:
- 6-O-guanylylstreptomycin [6-O-guanylylstreptomycin(2+)]: CHEBI:184374; formula C31H53N12O19P, charge 2; SMILES C[NH2+][C@@H]1[C@H](O[C@H]2[C@H](O[C@H]3[C@H](O)[C@@H](OP(=O)([O-])OC[C@H]4O[C@@H](n5cnc6c(=O)[nH]c(N)nc65)[C@H](O)[C@@H]4O)[C@H](NC(N)=[NH2+])[C@@H](O)[C@@H]3NC(N)=[NH2+])O[C@@H](C)[C@]2(O)C=O)O[C@@H](CO)[C@H](O)[C@H]1O
- diphosphate [diphosphate(3−)]: CHEBI:33019; formula HO7P2, charge -3; SMILES O=P([O-])([O-])OP(=O)([O-])O
Reaction SMILES (left to right): C[NH2+][C@@H]1[C@H](O[C@H]2[C@H](O[C@H]3[C@H](O)[C@@H](O)[C@H](NC(N)=[NH2+])[C@@H](O)[C@@H]3NC(N)=[NH2+])O[C@@H](C)[C@]2(O)C=O)O[C@@H](CO)[C@H](O)[C@H]1O.NC1=NC2=C(N=CN2[C@@H]2O[C@H](COP(=O)([O-])OP(=O)([O-])OP(=O)([O-])[O-])[C@@H](O)[C@H]2O)C(=O)N1>>C[NH2+][C@@H]1[C@H](O[C@H]2[C@H](O[C@H]3[C@H](O)[C@@H](OP(=O)([O-])OC[C@H]4O[C@@H](N5C=NC6=C5N=C(N)NC6=O)[C@H](O)[C@@H]4O)[C@H](NC(N)=[NH2+])[C@@H](O)[C@@H]3NC(N)=[NH2+])O[C@@H](C)[C@]2(O)C=O)O[C@@H](CO)[C@H](O)[C@H]1O.O=P([O-])([O-])OP(=O)([O-])O
Status: approved, chemically balanced.

Enzymes curated in Swiss-Prot (1 proteins, 1 organisms):
- Bacillus subtilis (strain 168): aadK, Aminoglycoside 6-adenylyltransferase (P17585; experimental; PMID:15984036)

Literature: PMID:15984036
